methylglyoxal degradation II

Organism: Pseudomonas aeruginosa PAO1
Source: PAMDB

Proteins
Molecular chaperone Hsp31 and glyoxalase 3 (hchA, PA1135)

Metabolites
D-Lactic acid; Water; Pyruvic acid; Ubiquinone-2; Hydrogen Ion; Ubiquinol-6; Pyruvaldehyde